A KEGG ortholog group

Diseases
* Prostate cancer (H00024)

Functional classification
* KEGG Orthology (KO) > Brite Hierarchies > Protein families: genetic information processing > Transcription factors
* Transcription factors > Eukaryotic type > Basic helix-loop-helix/leucine zipper (bHLH-ZIP) > Cell cycle controlling factors, Mad/Max

This ortholog is MAX dimerization protein.
KEGG ortholog K09114
Symbol: MXD, MAD

Genes in model organisms
* Homo sapiens (human): MXD4, MXD1, MXI1, MXD3
* Mus musculus (house mouse): Mxd1, Mxd3, Mxd4, Mxi1
* Rattus norvegicus (rat): Mxd3, Mxi1, Mxd4, Mxd1
* Danio rerio (zebrafish): mxi1, mxd3, mxd4, mxd1

References
* Hurlin PJ et al. Mad3 and Mad4: novel Max-interacting transcriptional repressors that suppress c-myc dependent transformation and are expressed during neural and epidermal differentiation. EMBO J 14:5646-59 (1995) PMID:8521822
